3,4-dihydroxybenzoate
Sus scrofa, Comparative Toxicogenomics Database, MeSH C520290

Effects on cell and tissue processes:
- [Bungarotoxins affects metabolic process] which results in decreased abundance of 3,4-dihydroxybenzoate, in Serum (PMID 34343594)
